NAD+ + 3-Methyl-imidazole acetaldehyde + H2O = NADH + 3-Methyl-imidazole-acetic acid ( Histidine degradation )
Source: INOH, through Pathway Commons. Organism: Homo sapiens.
The pairs below are inferred automatically from reactions and complexes. Any citations are for those, not for the pair itself. Where INOH names a whole class, such as kinases, every member is listed, tested or not.

Network:
1-methyl-4-imidazoleacetic acid is consumed under control of ALDH1A3, ALDH3A1, ALDH3B1, ALDH3B2.
1-methylimidazole-4-acetaldehyde is consumed under control of ALDH1A3, ALDH3A1, ALDH3B1, ALDH3B2 [PMID 10344773].
1-methyl-4-imidazoleacetic acid is used to produce 1-methylimidazole-4-acetaldehyde.
1-methylimidazole-4-acetaldehyde is used to produce 1-methyl-4-imidazoleacetic acid [PMID 10344773].
Each of ALDH1A3, ALDH3A1, ALDH3B1, ALDH3B2 controls production of 1-methyl-4-imidazoleacetic acid [PMID 10344773]; 1-methylimidazole-4-acetaldehyde.

Genes (4): ALDH1A3, ALDH3A1, ALDH3B1, ALDH3B2
Small molecules (2): 1-methyl-4-imidazoleacetic acid; 1-methylimidazole-4-acetaldehyde